cardenolide biosynthesis

3 reactions in ModelSEED biochemistry, ordered through shared intermediates.

1. 3beta-hydroxy-5alpha-steroid:NADP+ 3-oxidoreductase (rxn04936): NADP + 3beta-Hydroxy-5alpha-pregnane-20-one <=> NADPH + H+ + 5alpha-Pregnane-3,20-dione. EC 1.1.1.278; dG'0 2.2 +/- 0.4 kcal/mol (eQuilibrator)
2. 5alpha-pregnane-3,20-dione:NADP+ 5-oxidoreductase (rxn01583): NADP + 5alpha-Pregnane-3,20-dione <=> NADPH + H+ + Progesterone. EC 1.3.1.22, 1.3.1.30
3. 3-Oxo-5beta-steroid:NADP+ delta4-oxidoreductase (rxn01588): NADPH + H+ + Progesterone <=> NADP + 5beta-Pregnane-3,20-dione. EC 1.3.1.-, 1.3.1.3, 1.3.1.M16, 1.3.99.6

Classes: Sterol Biosynthesis; Fatty Acid and Lipid Biosynthesis